MNXR184900: reaction in the MetaNetX namespace

Reaction: gibberellin A12 aldehyde + Reduced flavin + O2 = gibberellin A14 aldehyde + Flavin + H2O
Not balanced or not checked.

The same reaction in each source database:
- ModelSEED rxn42987: O2 + Gibberellin A12 aldehyde + Reduced flavin = H2O + H+ + Gibberellin A14 aldehyde + Flavin
